Relations of Homo sapiens AQP4 in Comparative Toxicogenomics Database, through Pathway Commons
This database curates links between chemicals and genes. Its gene-to-gene pairs are inferred by rule, often only because both genes are linked to the same chemical, so the cited papers may not show a direct effect.

AQP4 has its expression controlled by IL1B [PMID 20217200].
AQP4 is affected by 1,2-dichloroethane [PMID 24964198, 37028497]; 3,3',4,4'-tetrachlorobiphenyl [PMID 20638727]; 4,4'-sulfonyldiphenol [PMID 31601247]; Arsenic Trioxide [PMID 22214486]; CGP 52608 [PMID 28238834]; Gold [PMID 28433809]; N-Nitrosopyrrolidine [PMID 32234424]; O-methyleugenol [PMID 32234424]; ammonia [PMID 20217200]; benzo[a]pyrene [PMID 22228805, 26001963, 27901495, 32234424]; bis(2-ethylhexyl) phthalate [PMID 31163220]; cannabidiol [PMID 31054246]; iron(III) citrate [PMID 29959986]; lead(0) [PMID 28903495]; methylmercury chloride [PMID 23179753, 25854323, 28001369]; ozone [PMID 27206323]; palmitoyl ethanolamide [PMID 31054246]; poly(ethylene imine) [PMID 28433809]; rifampicin [PMID 24552687]; trichostatin A [PMID 24935251]; valproic acid [PMID 28001369, 29154799].
AQP4 is in a complex with RORA.